Role of AGR2 as a critical regulator of maintaining intestinal barrier function by affecting the intestinal goblet cell differentiation, maturation, and secretion of MUC2
New insights into the unfolded protein response (UPR)-anterior gradient 2 (AGR2) pathway in the regulation of intestinal barrier function in weaned piglets. Feng Zhang, et al. Anim Nutr. 2023 Dec;15(NA):NA. PMC10685161, F2

Potential role of AGR2 as a critical regulator of maintaining intestinal barrier function by affecting the intestinal goblet cell differentiation, maturation, and secretion of MUC2. (A) Differentiation and maturation of goblet cells. (B) Mucin synthesis and secretion by goblet cells. (C) EGF is a key growth factor that binds to its receptor (EGFR) at the plasma membrane to regulate goblet cell differentiation. AGR2 interacts physically (through a CXXS motif) with EGFR within the ER before the receptor can progress to the plasma membrane (a). Physical interaction between AGR2 and MUC2 is a critical step in mucin synthesis and secretion. AGR2 forms disulfide bonds with the N- and C-terminal cysteine-rich sections of MUC2, thereby contributing to mucin synthesis (b). Under ER stress, such as ETEC infection, the UPR-AGR2 signaling pathway is affected, which in turn influences the interaction of AGR2 with EGFR and MUC2. AGR2 = anterior gradient 2; ATOH1 = atonal homolog 1; CBCs = crypt-based columnar cells; GFI1 = growth factor independent 1; SPDEF = sterile alpha motif-pointed domain ETS factor; UPR = unfolded protein response.

Automatic matches of the figure's words to Homo sapiens gene names (unchecked): ATOH1, GFI1, SPDEF, EGF, MUC2, AGR2, EGFR
